Organism: Drosophila melanogaster

Ligands in cell-cell communication lists:
1. [this receptor] (Fasciclin-1): listed by FlyPhoneDB2; other; high rank; annotation

Receptor: Fas1
Protein name: Fasciclin-1